Organism: Pseudomonas aeruginosa PAO1
Location: Cytoplasmic
General function: cofactor biosynthetic process, cobalamin biosynthetic process
Specific function: adenosylcobinamide kinase activity, nucleotide binding

Protein: cobinamide kinase (cobP, PA1278); also called cobU